cell surface A33 antigen
KEGG ortholog K06790
Symbol: GPA33

[Functional classification]
* KEGG Orthology (KO) > Brite Hierarchies > Protein families: signaling and cellular processes > Exosome
* KEGG Orthology (KO) > Brite Hierarchies > Protein families: signaling and cellular processes > Cell adhesion molecules
* Exosome > Exosomal proteins > Exosomal proteins of epithelial cells
* Exosome > Exosomal proteins > Exosomal proteins of colorectal cancer cells
* Cell adhesion molecules > Immunoglobulin superfamily > CTX family

[Genes in model organisms]
* Homo sapiens (human): GPA33
* Mus musculus (house mouse): Gpa33
* Rattus norvegicus (rat): Gpa33
* Danio rerio (zebrafish): gpa33a

[References]
* Heath JK et al. The human A33 antigen is a transmembrane glycoprotein and a novel member of the immunoglobulin superfamily. Proc Natl Acad Sci U S A 94:469-74 (1997) PMID:9012807
